S-Adenosylhomocysteine (SAH) Hydrolase Deficiency
Source: PathBank, through Pathway Commons. Organism: Homo sapiens.
Genes (19): AHCY, AMD1, BHMT, CBS, CHDH, CTH, DNMT1, IL4I1, MARS1, MAT2A, MAT2B, MSRB2, MSRB3, MTAP, MTFMT, MTHFR, MTR, SHMT1, SRM
Small molecules (37): (6R)-5,10-methylenetetrahydrofolate(2-); 10-formyltetrahydrofolic acid; 2-oxobutanoic acid; 4-methylthio-2-oxobutanoic acid; 5'-S-methyl-5'-thioadenosine; 5,6,7,8-tetrahydrofolic acid; 5-methyltetrahydrofolic acid; ATP; L-cystathionine; L-cysteine; L-homoserine; L-methionine; L-serine; N,N-dimethylglycine; NAD(+); NADH; S-adenosyl-L-homocysteine; S-adenosyl-L-methionine; S-adenosylmethioninamine; S-methyl-5-thio-alpha-D-ribose 1-phosphate; acceptor; adenosine; adenosine 5'-monophosphate; ammonia; choline; diphosphate(4-); electron donor; glycine; glycine betaine; homocysteine; hydrogen peroxide; methionine S-oxide; phosphate(3-); putrescine; sarcosine; spermidine; water
Pathway Commons derived these pairs by rule from the database's reactions. Any PMIDs belong to those reactions, and may not test the pair.

Relations between its molecules:
- AHCY catalyses a step that precedes the step catalysed by BHMT [PMID 2596825, 8798461, 9281325, 9586999, 12590576, 18457970 and 1 more]; CBS [PMID 681363, 1711890, 6456763, 7305945, 9586999, 10052942 and 4 more]; MTR [PMID 2407589, 2596825, 8968736, 8968737, 9013615, 9586999 and 3 more].
- AMD1 catalyses a step that precedes the step catalysed by SRM [PMID 2069720, 2460457, 8343131, 10029540, 11583147].
- BHMT catalyses a step that precedes the step catalysed by CBS, IL4I1, MTR; MARS1 [PMID 8798461, 11714285, 18457970]; MAT2A, MAT2B [PMID 8798461, 9175157, 9281325, 10514445, 10644686, 12163696 and 1 more].
- CBS catalyses a step that precedes the step catalysed by BHMT; CTH [PMID 681363, 6456763, 10052942, 10212249, 11524006, 19261609 and 1 more].
- Each of MAT2A, MAT2B catalyses a step that precedes the step catalysed by AMD1 [PMID 2460457, 9175157, 10029540, 10514445, 10644686, 11583147 and 1 more].
- MTAP catalyses a step that precedes the step catalysed by IL4I1, MARS1, MAT2A, MAT2B.
- MTFMT catalyses a step that precedes the step catalysed by SHMT1.
- MTHFR catalyses a step that precedes the step catalysed by MTR [PMID 2383427, 2407589, 9013615, 11929966, 29891918].
- MTR catalyses a step that precedes the step catalysed by IL4I1; MARS1 [PMID 2407589, 8968737, 9013615, 10978155, 11714285]; MAT2A, MAT2B [PMID 2407589, 8968736, 8968737, 9013615, 9175157, 10514445 and 3 more]; SHMT1 [PMID 2407589, 8505317, 8611185, 8968736, 9013615, 9038835].
- SHMT1 catalyses a step that precedes the step catalysed by CBS [PMID 681363, 8505317, 19531479]; MAT2A, MAT2B; MTHFR [PMID 2383427, 7726158, 8505317, 9753690, 11929966, 29891918].
- SRM catalyses a step that precedes the step catalysed by MTAP [PMID 2069720, 2543672, 2730590, 3091600, 6785752, 8343131 and 3 more].
- acceptor is consumed under control of CHDH [PMID 23906661].
- choline is consumed under control of CHDH [PMID 12951056, 14429690, 15321791, 23906661].
- water is consumed under control of MAT2A, MAT2B.
- S-adenosyl-L-methionine is consumed under control of AMD1 [PMID 2460457]; DNMT1 [PMID 1594447].
- ATP is consumed under control of MARS1, MAT2A, MAT2B.
- glycine is consumed under control of DNMT1.
- Each of S-adenosylmethioninamine, putrescine is consumed under control of SRM.
- Each of (6R)-5,10-methylenetetrahydrofolate(2-), NADH is consumed under control of MTHFR.
- 10-formyltetrahydrofolic acid is consumed under control of MTFMT.
- 5-methyltetrahydrofolic acid is consumed under control of MTR [PMID 8968736, 9013615].
- L-homoserine is consumed under control of CBS.
- L-methionine is consumed under control of IL4I1, MARS1, MAT2A, MAT2B, MSRB2, MSRB3.
- S-adenosyl-L-homocysteine is consumed under control of AHCY [PMID 2596825, 12590576, 26974671].
- L-serine is consumed under control of CBS; SHMT1 [PMID 8505317, 8611185, 9038835].
- homocysteine is consumed under control of BHMT, CBS; MTR [PMID 20532609].
- L-cystathionine is consumed under control of BHMT; CTH [PMID 10212249, 10727430, 15189131, 19261609].
- 5'-S-methyl-5'-thioadenosine is consumed under control of MTAP [PMID 2543672, 3091600, 6785752, 8687427, 16000004, 22464254].
- glycine betaine is consumed under control of BHMT [PMID 8798461, 9281325, 18230605, 18457970, 23665415].
- phosphate(3-) is consumed under control of MTAP.
- 5,6,7,8-tetrahydrofolic acid is consumed under control of SHMT1.
- Each of acceptor, choline is used to produce electron donor, glycine betaine.
- water is used to produce S-adenosyl-L-methionine, diphosphate(4-), phosphate(3-).
- S-adenosyl-L-methionine is used to produce sarcosine [PMID 10843803, 11810299]; S-adenosylmethioninamine; S-adenosyl-L-homocysteine [PMID 1528988, 1594447, 1847521, 1965190, 2001229, 2403362 and 29 more].
- ATP is used to produce S-adenosyl-L-methionine, adenosine 5'-monophosphate, diphosphate(4-), phosphate(3-).
- glycine is used to produce S-adenosyl-L-homocysteine, sarcosine [PMID 10843803, 11810299].
- Each of S-adenosylmethioninamine, putrescine is used to produce 5'-S-methyl-5'-thioadenosine, spermidine.
- (6R)-5,10-methylenetetrahydrofolate(2-) is used to produce 5-methyltetrahydrofolic acid [PMID 1119805, 2383427]; NAD(+).
- 10-formyltetrahydrofolic acid is used to produce 5,6,7,8-tetrahydrofolic acid.
- 5-methyltetrahydrofolic acid is used to produce L-methionine [PMID 8968736, 9013615]; 5,6,7,8-tetrahydrofolic acid.
- L-homoserine is used to produce L-cystathionine.
- L-methionine is used to produce 4-methylthio-2-oxobutanoic acid, S-adenosyl-L-methionine, ammonia, diphosphate(4-), hydrogen peroxide, methionine S-oxide, phosphate(3-); adenosine 5'-monophosphate [PMID 911815, 1874447, 1998498, 2176490, 2785919, 3170595 and 23 more].
- S-adenosyl-L-homocysteine is used to produce adenosine [PMID 2596825, 12590576]; homocysteine.
- NADH is used to produce 5-methyltetrahydrofolic acid, NAD(+).
- L-serine is used to produce water; (6R)-5,10-methylenetetrahydrofolate(2-), glycine [PMID 8505317, 8611185, 9038835]; L-cystathionine [PMID 681363, 9790750].
- homocysteine is used to produce 5,6,7,8-tetrahydrofolic acid, L-cystathionine, L-methionine, N,N-dimethylglycine, water.
- L-cystathionine is used to produce homocysteine; L-cysteine [PMID 10727430, 15189131]; 2-oxobutanoic acid [PMID 10212249, 19261609].
- Each of 5'-S-methyl-5'-thioadenosine, phosphate(3-) is used to produce L-methionine, S-methyl-5-thio-alpha-D-ribose 1-phosphate.
- glycine betaine is used to produce L-methionine, N,N-dimethylglycine [PMID 9281325].
- 5,6,7,8-tetrahydrofolic acid is used to produce (6R)-5,10-methylenetetrahydrofolate(2-), glycine.
- AHCY controls production of adenosine [PMID 1711890, 2596825, 7305945, 9586999, 12590576, 18769049]; homocysteine [PMID 18487201].
- AMD1 controls production of S-adenosylmethioninamine.
- BHMT controls production of L-methionine, N,N-dimethylglycine [PMID 9281325]; homocysteine.
- CBS controls production of water; L-cystathionine [PMID 10052942, 11524006].
- CHDH controls production of electron donor, glycine betaine.
- CTH controls production of L-cysteine [PMID 10727430, 15189131]; 2-oxobutanoic acid [PMID 6456763, 10212249, 11578145, 16037612, 16444005, 19261609].
- DNMT1 controls production of sarcosine; S-adenosyl-L-homocysteine [PMID 1594447].
- IL4I1 controls production of ammonia, hydrogen peroxide [PMID 17356132]; 4-methylthio-2-oxobutanoic acid.
- MARS1 controls production of adenosine 5'-monophosphate, diphosphate(4-).
- Each of MAT2A, MAT2B controls production of S-adenosyl-L-methionine, diphosphate(4-), phosphate(3-).
- Each of MSRB2, MSRB3 controls production of methionine S-oxide.
- MTAP controls production of L-methionine, S-methyl-5-thio-alpha-D-ribose 1-phosphate.
- MTFMT controls production of 5,6,7,8-tetrahydrofolic acid.
- MTHFR controls production of 5-methyltetrahydrofolic acid [PMID 7647779, 9719624]; NAD(+).
- MTR controls production of L-methionine [PMID 8968736, 9013615]; 5,6,7,8-tetrahydrofolic acid.
- SHMT1 controls production of glycine [PMID 627563, 8505317, 8611185, 9038835]; (6R)-5,10-methylenetetrahydrofolate(2-) [PMID 8505317, 8611185, 9038835].
- SRM controls production of spermidine; 5'-S-methyl-5'-thioadenosine [PMID 2069720, 2730590, 8343131].
- acceptor reacts with choline.
- water reacts with ATP, L-methionine.
- S-adenosyl-L-methionine reacts with glycine [PMID 10843803, 11810299].
- ATP reacts with L-methionine.
- S-adenosylmethioninamine reacts with putrescine.
- (6R)-5,10-methylenetetrahydrofolate(2-) reacts with NADH.
- 5-methyltetrahydrofolic acid reacts with homocysteine.
- L-homoserine reacts with L-serine.
- L-serine reacts with 5,6,7,8-tetrahydrofolic acid, homocysteine.
- homocysteine reacts with glycine betaine.
- 5'-S-methyl-5'-thioadenosine reacts with phosphate(3-).
- Found in complexes with one another: MAT2A, MAT2B [PMID 14681455, 25075345].